Automatic matches of the figure's words to Homo sapiens gene names (unchecked): CTNNB1, MIR20B, METTL3, RACK1, USP22, RRM2, FSTL5, MIR1246, MIR205HG, DPEP1, JAK2, STAT3, TUG1, SOCS2

Caption: miRNA-regulated signaling in HB progression. miRNAs have been confirmed as critical regulatory factors in the occurrence and progression of HB. In HB, various types of dysregulated miRNA expression, including significant upregulation or downregulation, are observed. These dysregulated miRNAs profoundly impact multiple core signaling pathways that drive tumor development through posttranscriptional regulatory mechanisms (mainly by binding and inhibiting or degrading their target mRNAs). Among them, the Wnt/β-catenin pathway (which regulates cell survival, proliferation, differentiation, and stem cell characteristics), the MAPK pathway (which mediates cell proliferation, differentiation, survival, and migration), the PI3K/AKT pathway (which promotes cell survival, growth, metabolism, invasion, and metastasis), and the JAK2/STAT3 pathway (which is involved in cell survival, immune evasion, invasion, metastasis, and angiogenesis) are the key pathways most significantly regulated by miRNAs. Specifically, dysregulated miRNAs disrupt pathway activity by precisely targeting the mRNAs of key genes in these pathways (such as oncogenes or tumor suppressor genes). This molecular-level disturbance is directly related to a series of malignant biological processes in HB, including tumor initiation, sustained growth and development, local tissue invasion, and distant metastatic spread
Paper: Insights into the mechanisms of microRNAs in hepatoblastoma: from diagnosis to treatment. Meng Kong, et al. Precis Clin Med. 2025 Dec;8(4). PMC12699220, F3
Pathway figure: miRNA-regulated signaling in HB progression
